NTP (cpd00173) in ModelSEED biochemistry

formula C5H9O13P3R, charge -3, mass 371.0; SMILES *[C@@H]1O[C@H](COP(=O)([O-])OP(=O)([O-])OP(=O)([O-])O)[C@@H](O)[C@H]1O

Synonyms: NTP tetraanion; NTP(4-); Nucleoside 5'-triphosphate; Nucleoside triphosphate; Purine-ribonucleosides-5-PPP; RTP; a purine ribonucleoside 5'-triphosphate; a purine triphosphate

KEGG C00201; MetaCyc Purine-ribonucleosides-5-PPP; ChEBI 61557

Formed in:
- ATP + NDP <=> ADP + NTP (rxn00238, EC 2.7.4.6)
- H2O + Deoxynucleoside triphosphate + trdox <=> NTP + thioredoxin-dithiol (rxn48775)
Consumed in:
- AMP + NTP <=> ADP + NDP (rxn00240, EC 2.7.4.10)
- H2O + NTP <=> Phosphate + H+ + NDP (rxn01666, EC 3.6.1.15)
- Pyruvate + NTP <=> Phosphoenolpyruvate + H+ + NDP (rxn01667, EC 2.7.1.40)
- NTP + Deoxycytidine <=> H+ + dCMP + NDP (rxn01668, EC 2.7.1.74)
- NTP + Gentamicin <=> PPi + 6 H+ + 2''-Nucleotidylgentamicin (rxn01756, EC 2.7.7.46)
- NTP + Hexose 1-phosphate <=> PPi + NDP-hexose (rxn02256, EC 2.7.7.28)
- NTP <=> PPi (rxn05849, EC 2.7.7.48, 2.7.7.6)
- H2O + NTP <=> PPi + Nucleotide (rxn06015, EC 3.6.1.19)
- Glucose-1-phosphate + NTP + Activated methyl group + Amino group donor <=> Phosphate + NDP-N-methyl-L-glucosamine (rxn06928)
- NTP + beta-L-Aldose 1-phosphate <=> PPi + H+ + NDP-hexose (rxn11979, EC 2.7.7.28)
- 2 H2O + NTP <=> 2 Phosphate + 3 H+ + Nucleoside 5'-phosphate (rxn40240)
- NTP + Adenosyl cobinamide <=> H+ + NDP + Adenosyl cobinamide phosphate (rxn48476)
- NTP + RNA(N) <=> PPi + RNA (rxn49398)
- H2O + NTP <=> PPi + 2 H+ + a ribonucleoside 5'-phosphate (rxn49586)
- 2 H2O + NTP <=> 2 Phosphate + 3 H+ + a ribonucleoside 5'-phosphate (rxn50546)
- NTP + phytolmonophosphate <=> NDP + Phytyl diphosphate (rxn50758)
- Formate + H+ + NTP <=> H2O + CO2 + Deoxynucleoside triphosphate (rxn53158)
- H2O + ATP + NTP + a 5'-end ribonucleotide-RNA <=> 2 PPi + AMP + H+ + a 5'-end phospho-ribonucleoside-ribonucleotide-RNA (rxn54304)
- NTP + a 5'-end adenosine-5'-diphospho-5'-ribonucleotide-RNA <=> AMP + H+ + a 5'-end NTP-ribonucleotide-RNA (rxn54306)